Pathway figure: Summary of methyl and methionine metabolism
Paper: The Effects of Maternal and Postnatal Dietary Methyl Nutrients on Epigenetic Changes that Lead to Non-Communicable Diseases in Adulthood. Raniru S. Randunu, et al. Int J Mol Sci. 2020 May;21(9):3290. PMC7246552, F1
Candidate Homo sapiens genes, from OCR of the figure and alias matching: GAA, HLA-DRB1, BHMT, GAMT, PEMT, MTHFR, PC, CBS
Candidate Mus musculus genes, from OCR of the figure and alias matching: Gaa, Bhmt, Gamt, Pemt, Mthfr, thf, pc, Cbs

Caption: A summary of methyl and methionine metabolism. Methionine is an ubiquitous amino acid acquired via tissue protein breakdown or dietary intake. Methionine is converted to SAM via irreversible adenosylation, which is used for transmethylation. Utilizing methyl groups from SAM, DNA, GAA, PE, glycine, and a number of other transmethylation precursors are transmethylated to methylated DNA, creatine, PC, sarcosine and other products, respectively. These transmethylation reactions are governed by the dietary availability of methionine, choline, betaine, and serine (via folate cycle) which are the primary methyl donors. The common end product of all transmethylation reactions is SAH, which is then converted to homocysteine. Homocysteine is either irreversibly oxidized to cysteine via the transsulfuration pathway or remethylated to methionine via BHMT or MS. Enzymes involved in methyl metabolism are: MAT, methionine adenosyltransferase; GAMT, guanidinoacetate methyltransferase; PEMT, phosphatidylethanolamine methyltransferase; DNMT, DNA methyltransferase; SAHH, S-adenosylhomocystine hydrolase; CBS, cystathionine beta-synthase; CGL, cystathionine gamma-lyase; BHMT, betaine-homocysteine methyltransferase; MS, methionine synthase; SHMT, serine hydroxymethyltransferase; MTHFR, methylenetetrahydrofolate reductase. Metabolite abbreviations: SAM, S-adenosylmethionine; SAH, S-adenosylhomocysteine; GAA, guanidinoacetic acid; PE, phosphatidylethanolamine; PC, phosphatidylcholine; DMG, dimethylglycine; THF, tetrahydrofolate; 5,10-CH3-THF, 5,10-methylenetetrahydrofolate; 5-CH3-THF, 5-methyltetrahydrofolate.
